# C5a-C8y:O5a+*-*+C8y:C2b+C2c-C8x+C2c; C6a-C8y:O6a+*-*+C8y:C2c+O6a-C8y+O1a
KEGG reaction class RC01310 (atom-type changes at the reaction centre, the different atoms and the matched atoms)

## Substrate-product pairs
  1,1-Dichloro-2-(dihydroxy-4'-chlorophenyl)-2-(4'-chlorophenyl)ethylene / 6-Oxo-2-hydroxy-7-(4'-chlorophenyl)-3,8,8-trichloroocta-2E,4E,7E-trienoate

## Reactions
  1,1-Dichloro-2-(dihydroxy-4'-chlorophenyl)-2-(4'-chlorophenyl)ethylene + Oxygen <=> 6-Oxo-2-hydroxy-7-(4'-chlorophenyl)-3,8,8-trichloroocta-2E,4E,7E-trienoate (R05256)

## Pathways
  Dioxin degradation (rn00621)
  Microbial metabolism in diverse environments (rn01120)
  Degradation of aromatic compounds (rn01220)

## Orthologs
  biphenyl-2,3-diol 1,2-dioxygenase [EC:1.13.11.39] (K00462)
